Relations of Homo sapiens FZD7 in Comparative Toxicogenomics Database, through Pathway Commons
Gene-to-gene relations here were derived automatically, often by joining two papers through a shared chemical. They need not mean that one gene acts on the other.

FZD7 has its expression controlled by INS [PMID 28628672]; NOG [PMID 27188386]; PPARA [PMID 19710929]; TGFB1 [PMID 30165855]; TP53 [PMID 19363521, 19946333].
FZD7 is affected by 14-Deoxy-11,12-didehydroandrographolide [PMID 22101062]; 17beta-estradiol [PMID 14699072, 19167446, 20660070, 25210133, 30165855]; 2,3,7,8-tetrachlorodibenzodioxine [PMID 11007951, 21215274, 21354282, 33387578, 33956508]; 2-methylcholine [PMID 21179406]; 3-isobutyl-1-methyl-7H-xanthine [PMID 28628672]; 4,4'-sulfonyldiphenol [PMID 31601247]; 5-aza-2'-deoxycytidine [PMID 19363521]; 8-Br-cAMP [PMID 22079614]; CGP 52608 [PMID 28238834]; Copper [PMID 30911355]; Lactic Acid [PMID 30851411]; Licochalcone B [PMID 33647349]; N(alpha)-methyl-L-tryptophan [PMID 31054353]; Resveratrol [PMID 23557933]; Selenium [PMID 19244175]; aflatoxin B1 [PMID 20106945, 28943387, 32607778]; all-trans-retinoic acid [PMID 21934132, 23724009, 33167477]; aristolochic acid A [PMID 33212167]; belinostat [PMID 26272509, 27188386]; benzo[a]pyrene [PMID 20106945, 21632981, 32234424]; benzo[a]pyrene diol epoxide I [PMID 19150397, 20382639]; bisphenol A [PMID 28628672]; butanal [PMID 26079696]; carbamazepine [PMID 24752500, 25979313]; chelator [PMID 30911355].
FZD7 is affected by cisplatin [PMID 27392435]; cycloheximide [PMID 11007951]; cyclosporin A [PMID 20106945]; dexamethasone [PMID 28628672]; diclofenac [PMID 24752500]; dorsomorphin [PMID 27188386]; entinostat [PMID 26272509, 27188386]; formaldehyde [PMID 27664576]; hydrogen peroxide [PMID 20044591]; indometacin [PMID 16984733, 28628672]; leflunomide [PMID 28988120]; menadione [PMID 20044591]; methylmercury chloride [PMID 23179753, 26272509, 27188386]; panobinostat [PMID 26272509, 27188386]; paracetamol [PMID 29067470, 33387578]; pirinixic acid [PMID 19710929]; progesterone [PMID 20660070]; quercetin [PMID 21632981]; resorcinol [PMID 22623647]; rotenone [PMID 29955902]; silicon dioxide [PMID 25895662]; sodium dodecyl sulfate [PMID 31734321]; sulforaphane [PMID 31838189]; sunitinib [PMID 31533062]; thapsigargin [PMID 22378314].
FZD7 is affected by thimerosal [PMID 27188386]; trichostatin A [PMID 24935251]; triclosan [PMID 30510588]; tunicamycin [PMID 22378314]; urethane [PMID 28818685].
FZD7 is in a complex with RORA.